MNXR160722: Phosphatidyl inositol 4,5-bisphosphatephospholipase C(C16:0,C18:1)

Reaction: Diacylglycerol(plasmodium,C16:0,C18:1) (MNXM1092765) + 1D-myo-inositol 1,4,5-trisphosphate (MNXM1103971) = Phosphatidyl inositol4,5-bisphosphate(plasmodium,C16:0,C18:1) (MNXM1093662) + H2O (WATER)
Not balanced or not checked.
Compounds:
- Diacylglycerol(plasmodium,C16:0,C18:1) (MNXM1092765; biggM:dag_pf_16_0_18_1)
- 1D-myo-inositol 1,4,5-trisphosphate (MNXM1103971; chebi:203600), C6H9O15P3, charge -6, SMILES O=P([O-])([O-])O[C@@H]1[C@H](O)[C@H](O)[C@@H](OP(=O)([O-])[O-])[C@H](OP(=O)([O-])[O-])[C@H]1O
- Phosphatidyl inositol4,5-bisphosphate(plasmodium,C16:0,C18:1) (MNXM1093662; biggM:pail45p_pf_16_0_18_1)
- H2O (WATER; mnx:WATER), H2O, charge 0, SMILES [H]O[H]

The same reaction in each source database:
- BiGG PI45PLC_16_0_18_3 (Phosphatidyl inositol 4,5-bisphosphatephospholipase C(C16:0,C18:1)): H+ + 1D myo Inositol 1 4 5 trisphosphate C6H9O15P3 + Diacylglycerol(plasmodium,C16:0,C18:1) = H2O H2O + Phosphatidyl inositol4,5-bisphosphate(plasmodium,C16:0,C18:1)
